Ortholog: dTDP-6-deoxy-L-talose 4-dehydrogenase (NAD+)
KEGG ortholog K19180
Symbol: tll
EC: 1.1.1.339

[Reactions catalysed]
dTDP-6-deoxy-beta-L-talose + NAD+ <=> dTDP-4-dehydro-beta-L-rhamnose + NADH + H+ (R10190)

[Pathways]
Polyketide sugar unit biosynthesis (map00523)
O-Antigen nucleotide sugar biosynthesis (map00541)
Metabolic pathways (map01100)
Biosynthesis of secondary metabolites (map01110)
Biosynthesis of nucleotide sugars (map01250)

[Modules]
dTDP-6-deoxy-L-Tal biosynthesis, Glc-1P => dTDP-6-deoxy-L-Tal (M01022)

[Functional classification]
Enzymes > 1. Oxidoreductases > 1.1  Acting on the CH-OH group of donors > 1.1.1  With NAD+ or NADP+ as acceptor > 1.1.1.339  dTDP-6-deoxy-L-talose 4-dehydrogenase (NAD+)

[Cross-references]
COG: COG0451

[References]
Nakano Y et al. Thymidine diphosphate-6-deoxy-L-lyxo-4-hexulose reductase synthesizing dTDP-6-deoxy-L-talose from Actinobacillus actinomycetemcomitans. J Biol Chem 275:6806-12 (2000) doi:10.1074/jbc.275.10.6806
